MNXR172570: reaction in the MetaNetX namespace

Reaction: (+)-beta-Fenchol + NADP(+) = NADPH + (1R,4S)-fenchone
Not balanced or not checked.
Compounds:
- (+)-beta-Fenchol (MNXM1100007; sabiorkM:30603)
- NADP(+) (MNXM5; chebi:58349), C21H25N7O17P3, charge -3, SMILES NC(=O)C1=CC=C[N+]([C@@H]2O[C@H](COP(=O)([O-])OP(=O)([O-])OC[C@H]3O[C@@H](N4C=NC5=C4N=CN=C5N)[C@H](OP(=O)([O-])[O-])[C@@H]3O)[C@@H](O)[C@H]2O)=C1
- NADPH (MNXM738702; chebi:57783), C21H26N7O17P3, charge -4, SMILES NC(=O)C1=CN([C@@H]2O[C@H](COP(=O)([O-])OP(=O)([O-])OC[C@H]3O[C@@H](N4C=NC5=C4N=CN=C5N)[C@H](OP(=O)([O-])[O-])[C@@H]3O)[C@@H](O)[C@H]2O)C=CC1
- (1R,4S)-fenchone (MNXM7920; chebi:36612), C10H16O, charge 0, SMILES CC1(C)C(=O)[C@]2(C)CC[C@H]1C2
EC numbers: 1.1.1

The same reaction in each source database:
- SABIO-RK 14739: H+ + NADPH + (-)-Fenchone = NADP+ + (+)-beta-Fenchol
